One subsystem of iDPM21RW: Model of Dolosigranulum pigrum 83VPs KB5 (BioModels MODEL2012220003), a genome-scale metabolic model of Dolosigranulum pigrum: 5 reactions and 6 genes.

reaction | equation | compartment | EC | gene rule | PMID
D-alanine-D-alanine ligase (reversible) | 2 D-Alanine + ATP <=> ADP + D-Alanyl-D-alanine + H+ + Phosphate | cytosol | 6.3.2.4 | WP_143333141.1 | -
UDP-N-acetylglucosamine 1-carboxyvinyltransferase | Phosphoenolpyruvate + UDP-N-acetyl-D-glucosamine => Phosphate + UDP-N-acetyl-3-O-(1-carboxyvinyl)-D-glucosamine | cytosol | 2.5.1.7 | WP_004634703.1 or WP_143333681.1 | -
UDP-N-acetylenolpyruvoylglucosamine reductase | H+ + NADPH + UDP-N-acetyl-3-O-(1-carboxyvinyl)-D-glucosamine => NADP+ + UDP-N-acetylmuramate | cytosol | 1.3.1.98 | WP_143333904.1 | -
UDP-N-acetylmuramoyl-L-alanine synthetase | L-Alanine + ATP + UDP-N-acetylmuramate => ADP + H+ + Phosphate + UDP-N-acetylmuramoyl-L-alanine | cytosol | 6.3.2.8 | WP_143333473.1 | -
UDP-N-acetylmuramoyl-L-alanyl-D-glutamate synthetase | ATP + D-Glutamate + UDP-N-acetylmuramoyl-L-alanine => ADP + H+ + Phosphate + UDP-N-acetylmuramoyl-L-alanyl-D-glutamate | cytosol | 6.3.2.9 | WP_143333567.1 | -

Subsystem: Peptidoglycan biosynthesis - Dolosigranulum pigrum